# dTDP-L-megosamine biosynthesis
KEGG module M00800
Class: Pathway modules > Biosynthesis of terpenoids and polyketides > Polyketide sugar unit biosynthesis

Reaction steps
(1) dTDP-4-oxo-6-deoxy-D-glucose => dTDP-3,4-dioxo-2,6-dideoxy-D-glucose. dTDP-4-oxo-6-deoxy-D-glucose <=> dTDP-3,4-dioxo-2,6-dideoxy-D-glucose + H2O (R05518, EC 4.2.1.159); catalysed by dTDP-4-dehydro-6-deoxy-alpha-D-glucopyranose 2,3-dehydratase (evaA, eryBVI, K16435).
(2) dTDP-3,4-dioxo-2,6-dideoxy-D-glucose => dTDP-3-amino-2,3,6-trideoxy-4-keto-D-glucose. dTDP-3,4-dioxo-2,6-dideoxy-D-glucose + L-Glutamate <=> dTDP-3-amino-2,3,6-trideoxy-4-keto-D-glucose + 2-Oxoglutarate (R06631, EC 2.6.1.-); catalysed by dTDP-3-amino-2,3,6-trideoxy-4-keto-D-glucose/dTDP-3-amino-3,4,6-trideoxy-alpha-D-glucose/dTDP-2,6-dideoxy-D-kanosamine transaminase (evaB, megDII, K16436).
(3) dTDP-3-amino-2,3,6-trideoxy-4-keto-D-glucose => dTDP-3-N,N-dimethylamino-2,3,6-trideoxy-4-keto-D-glucose. 2 S-Adenosyl-L-methionine + dTDP-3-amino-2,3,6-trideoxy-4-keto-D-glucose <=> 2 S-Adenosyl-L-homocysteine + dTDP-3-N,N-dimethylamino-2,3,6-trideoxy-4-keto-D-glucose (R11045, EC 2.1.1.-); catalysed by dTDP-3-amino-2,3,6-trideoxy-4-keto-D-glucose/dTDP-3-amino-3,4,6-trideoxy-alpha-D-glucopyranose N,N-dimethyltransferase (megDIII, K13326).
(4) dTDP-3-N,N-dimethylamino-2,3,6-trideoxy-4-keto-D-glucose => dTDP-3-N,N-dimethylamino-4-oxo-2,3,6-trideoxy-L-allose. dTDP-3-N,N-dimethylamino-2,3,6-trideoxy-4-keto-D-glucose <=> dTDP-3-N,N-dimethylamino-4-oxo-2,3,6-trideoxy-L-allose (R11046, EC 5.1.3.-); catalysed by 5-epimerase (evaD, eryBVII, K16438).
(5) dTDP-3-N,N-dimethylamino-4-oxo-2,3,6-trideoxy-L-allose => dTDP-L-megosamine. dTDP-3-N,N-dimethylamino-4-oxo-2,3,6-trideoxy-L-allose <=> dTDP-L-megosamine (R11047); catalysed by dTDP-4-keto-6-deoxyhexose 4-ketoreductase (megDV, K13322).

Required orthologs, block by block
(1) dTDP-4-dehydro-6-deoxy-alpha-D-glucopyranose 2,3-dehydratase (evaA, eryBVI, K16435)
(2) dTDP-3-amino-2,3,6-trideoxy-4-keto-D-glucose/dTDP-3-amino-3,4,6-trideoxy-alpha-D-glucose/dTDP-2,6-dideoxy-D-kanosamine transaminase (evaB, megDII, K16436)
(3) dTDP-3-amino-2,3,6-trideoxy-4-keto-D-glucose/dTDP-3-amino-3,4,6-trideoxy-alpha-D-glucopyranose N,N-dimethyltransferase (megDIII, K13326)
(4) 5-epimerase (evaD, eryBVII, K16438)
(5) dTDP-4-keto-6-deoxyhexose 4-ketoreductase (megDV, K13322)

Logical definition
K16435 K16436 K13326 K16438 K13322

Organisms with the complete set
  3 genomes: Bacteria 3
  Including Streptomyces sp. TN58, Micromonospora sp. SH-82, Actinoplanes missouriensis

Pathways
  Polyketide sugar unit biosynthesis (map00523)
  Metabolic pathways (map01100)
  Biosynthesis of secondary metabolites (map01110)
  Biosynthesis of nucleotide sugars (map01250)

Reaction modules
  RM035  Transamination and N,N-dimethylation in polyketide biosynthesis
  RM036  Epimerization and reduction in deoxysugar biosynthesis
